MNXR179225: Copper oxidase

Reaction: 4 Copper +1 + O2 = 4 Cu(2+) + 2 H2O
Not balanced or not checked.

The same reaction in each source database:
- ModelSEED rxn30472 (Copper oxidase; CUOX): O2 + 4 H+ + 4 Copper +1 = 2 H2O + 4 Cu2+
